control of calcium signaling by family of SERCA-inhibiting micropeptides - PMID:27923914 - KRC
GO-CAM causal activity model. Organism: Mus musculus.
Accurately representing the point of this paper would require incorporating tissue specific expression data of the micropeptides and the calcium transporters in order to put them into likely biologically relevant contexts, as shown in authors' model.

Activities:
1. activity of Erln [PMID 27923914]
   is causally upstream of or within negative regulation of ATPase-coupled calcium transmembrane transporter activity [PMID 27923914]
2. activity of Arln [PMID 27923914]
   is causally upstream of or within negative regulation of ATPase-coupled calcium transmembrane transporter activity [PMID 27923914]
3. activity of Pln [PMID 27923914]
   is causally upstream of or within negative regulation of ATPase-coupled calcium transmembrane transporter activity [PMID 27923914]
4. activity of Mrln [PMID 27923914]
   is causally upstream of or within negative regulation of ATPase-coupled calcium transmembrane transporter activity [PMID 27923914]
5. activity of Sln [PMID 27923914]
   is causally upstream of or within negative regulation of ATPase-coupled calcium transmembrane transporter activity [PMID 27923914]
6. protein binding, enabled by Erln [PMID 27923914]
7. protein binding, enabled by Arln [PMID 27923914]
8. protein binding, enabled by Pln [PMID 27923914]
9. protein binding, enabled by Mrln [PMID 27923914]
10. protein binding, enabled by Sln [PMID 27923914]
11. protein binding, enabled by Atp2a2 [PMID 27923914]
12. calcium ion binding, enabled by Atp2a1 [PMID 27923914]
13. calcium ion binding, enabled by Atp2a2 [PMID 27923914]
14. calcium ion binding, enabled by Atp2a2 [PMID 27923914]
15. calcium ion binding, enabled by Atp2a3 [PMID 27923914]
16. calcium ion binding, enabled by Atp2a3 [PMID 27923914]
Other statements:
- Arln (active in endoplasmic reticulum membrane) [PMID 27923914]
- Arln (active in membrane) [PMID 27923914]
- Atp2a2 (active in endoplasmic reticulum membrane) [PMID 27923914]
- Erln (active in endoplasmic reticulum membrane) [PMID 27923914]
- Erln (active in membrane) [PMID 27923914]
- Mrln (active in endoplasmic reticulum membrane) [PMID 27923914]
- Pln (active in endoplasmic reticulum membrane) [PMID 27923914]
- Sln (active in endoplasmic reticulum membrane) [PMID 27923914]

Gene products: Arln, Atp2a1, Atp2a2, Atp2a3, Erln, Mrln, Pln, Sln